Reaction: a 5-taurinomethyluridine in tRNA + C15812 + a reduced two electron carrier + ATP = a 5-taurinomethyl-2-thiouridine in tRNA + diphosphate + an [L-cysteine desulfurase] + AMP + Acceptor
Not balanced or not checked.

The same reaction in each source database:
- ModelSEED: ATP + C15812 + Donor-H2 + tRNA-containing-5-taurinomethyluridine = PPi + AMP + H+ + Acceptor + L-Cysteine-Desulfurases + tRNA-with-5-taurinomethyl-2-thiouridine

Names: tRNA-5-taurinomethyluridine 2-sulfurtransferase
EC numbers: 2.8.1.14 (tRNA-5-taurinomethyluridine 2-sulfurtransferase)
Source identifiers: ModelSEED rxn41889
MetaNetX MNXR184300
